NELL1 (Homo sapiens): relations recorded in Comparative Toxicogenomics Database
Pathway Commons computed the links between genes from records about chemicals. Many just mean that two genes share a chemical or a treatment in the cited papers.

NELL1 has its expression controlled by NOG [PMID 27188386].
NELL1 has its state changed by CXCL8 [PMID 25435355, 28238931]; HSPA1A [PMID 25435355, 31730894].
NELL1 is affected by 17alpha-ethynylestradiol [PMID 17351261, 18936297, 26865667]; 2-methylcholine [PMID 21179406]; 2-palmitoylglycerol [PMID 37199045]; 5-aza-2'-deoxycytidine [PMID 17452981]; CGP 52608 [PMID 28238834]; S-(1,2-dichlorovinyl)-L-cysteine [PMID 33725128]; aflatoxin B1 [PMID 27153756, 30157460]; all-trans-retinoic acid [PMID 21934132, 23724009]; arsenite(3-) [PMID 23974009]; bathocuproine disulfonic acid [PMID 15477007]; benzo[a]pyrene [PMID 25435355, 27901495]; bisphenol A [PMID 31601247]; copper(II) sulfate [PMID 19549813]; dorsomorphin [PMID 27188386]; fonofos [PMID 22847954]; genistein [PMID 26865667]; ionomycin [PMID 15477007]; methylmercury chloride [PMID 28001369]; panobinostat [PMID 26272509, 27188386]; paracetamol [PMID 26690555]; parathion [PMID 22847954]; phorbol 13-acetate 12-myristate [PMID 15477007]; pyrrolidine dithiocarbamate [PMID 15477007]; sodium arsenite [PMID 28589171]; terbufos [PMID 22847954].
NELL1 is affected by triclosan [PMID 30510588]; valproic acid [PMID 17963808, 19101580, 23179753, 25979313, 27188386, 28001369 and 1 more].
NELL1 is in a complex with RORA.